Regulated entity: H2AC18
Type: protein
Organism: Homo sapiens
Identifier: Q6FI13
Protein name: Histone H2A type 2-A

Curated causal relations that act on it:
DZIP3 (E3 ubiquitin-protein ligase DZIP3) up-regulates the activity of H2AC18 by monoubiquitination at Lys119 (IQAVLLPkKTESHHK).
  Evidence (PMID 18206970; Homo sapiens, HEK-293 cell): 2A-HUB catalyzes monoubiquitination of H2A at lysine 119, functioning as a combinatoric component of the repression machinery required for specific gene regulation programs. Thus, 2A-HUB mediates a selective repression of a specific set of chemokine genes in macrophages, critically modulating migratory responses to TLR activation. H2A monoubiquitination acts to prevent FACT recruitment at the transcriptional promoter region, blocking RNA polymerase II release at the early stage of elongation.

SLBP (Histone RNA hairpin-binding protein) increases the expression of H2AC18 by translation regulation.
  Evidence (PMID 19155325; Homo sapiens, U2-OS cell): Synthesis of mature histone mRNA requires only a single processing reaction: an endonucleolytic cleavage between a conserved stem-loop and a purine-rich downstream element to form the 3' end. The stem-loop binding protein (SLBP) is required for processing, and following processing, histone mRNA is transported to the cytoplasm, where SLBP participates in translation of the histone mRNA We used radiolabeled probes generated by PCR targeting the open reading frame (ORF) to detect histones H2A, H2B, H3, H4, and H1 and used 7SK snRNA as a loading control (Fig. 2A). The abundance of histone H2A, H2B, H3, and H4 mRNAs is reduced to 37% to 70% of control levels in the SLBP knockdown cells when compared to the C2 control.